V-type proton ATPase subunit a, Golgi isoform (STV1, YMR054W, UniProt P37296); also called V-ATPase a 2 subunit, Similar to VPH1 protein 1, V-ATPase 101 kDa subunit, V-ATPase subunit AC115, Vacuolar proton translocating ATPase subunit a 2

Organism: Saccharomyces cerevisiae S288C
Location: Endosome membrane; Multi-pass membrane protein. Golgi apparatus membrane; Multi-pass membrane protein
General function: Energy production and conversion
Specific function: Subunit of the integral membrane V0 complex of vacuolar ATPase essential for assembly and catalytic activity. Is present only in Golgi- and endosome-residing V-ATPase complexes. Enzymes containing this subunit have a 4-fold lower ratio of proton transport to ATP hydrolysis than complexes containing the vacuolar isoform and do not dissociate V1 and V0 in response to glucose depletion. V-ATPase is responsible for acidifying a variety of intracellular compartments in eukaryotic cells

Gene Ontology
Component: macromolecular complex; protein complex; proton-transporting two-sector ATPase complex, proton-transporting domain
Function: substrate-specific transmembrane transporter activity; ion transmembrane transporter activity; cation transmembrane transporter activity; inorganic cation transmembrane transporter activity; monovalent inorganic cation transmembrane transporter activity; hydrogen ion transmembrane transporter activity; transporter activity; transmembrane transporter activity
Process: ATP biosynthetic process; ATP synthesis coupled proton transport; nitrogen compound metabolic process; cellular nitrogen compound metabolic process; nucleobase, nucleoside, nucleotide and nucleic acid metabolic process; nucleobase, nucleoside and nucleotide metabolic process; nucleoside phosphate metabolic process; nucleotide metabolic process; purine nucleotide metabolic process; purine nucleotide biosynthetic process; metabolic process; purine nucleoside triphosphate biosynthetic process; purine ribonucleoside triphosphate biosynthetic process

References
PMID 7514599, PMID 9169872, PMID 11278748, PMID 14562095, PMID 14562106, PMID 15665377, PMID 16847258, PMID 17330950, PMID 17563356, PMID 18407956